Integrins Control Vesicular Trafficking; New Tricks for Old Dogs
Integrins Control Vesicular Trafficking; New Tricks for Old Dogs. Martijn A. Nolte, et al. Trends Biochem Sci. 2021 Feb;46(2):124-137. PMC7531435, F3

Integrin Crosstalk with the Clathrin Machinery Regulates Adhesion Turnover, Mechanotransduction, and Endocytosis.Microtubules deliver clathrin adaptors that trigger disassembly of focal adhesions (FAs) and recruit the integrins and their ligands into clathrin-coated pits [,]. Binding of clathrin adaptors to integrins is also involved in the formation of the more static flat clathrin lattices (FCLs), which develop when αvβ5 forms stable interactions with immobilized vitronectin; this prevents the formation of pits and thereby ‘frustrates’ the endocytic process [,,]. These structures depend on high rigidity of extracellular matrix (ECM) ligands, but are associated with low intracellular tension, as they do not depend on myosin II-activity []. Yet, increases in cytoskeletal tension, for example, by guanine nucleotide exchange factor (GEF)-H1/RhoA-mediated actomyosin contractility in response to microtubule depolymerization, stimulate FA assembly and integrin translocation from the FCLs to FAs [,]. Abbreviations: AP, adaptor protein; ARH, autosomal recessive hypercholesterolemia; Dab2, Disabled-2; EPS15, epidermal growth factor receptor pathway substrate 15.

Candidate Homo sapiens genes, from OCR of the figure and alias matching: DAB2, NUMB, EPS15, RHOA
